Fibroblast growth factor (FGF)23/FGFR1/AKlotho signaling
Biology of Fibroblast Growth Factor 23: From Physiology to Pathology. Marie Courbebaisse, et al. Cold Spring Harb Perspect Med. 2018 May;8(5):a031260. PMC5932574, F2

Fibroblast growth factor (FGF)23/FGFR1/αKlotho signaling. The FGF23 receptor consists of a homodimer of tyrosine kinase FGF receptors (FGFRs) (types 1c, 3c, or 4) and the αKlotho coreceptor. αKlotho contains two extracellular domains: a transmembrane domain and an intracytoplasmic domain. Homodimerization and FGF23 binding results in transphosphorylation of the tyrosine kinase domains and initiates the cascade of intracellular signaling. FGFs initiate signaling through many pathways, including phospholipase C (PLC)-γ–protein kinase C (PKC), CRKL, Ras-mitogen-activated protein kinase (MAPK), and PI3-Akt. However, the most common pathway for FGF23 is the MAPK pathway type ERK1/2 (extracellular signal-regulated kinases 1 and 2), which is activated by phosphorylation of FGFR substrate-2α (FRS2α), constitutively associated with the juxtamembrane domain of the FGFR.

Candidate Homo sapiens genes, from OCR of the figure and alias matching: FGF23, FGFR1, MAPK3, MAPK1
